MNXR173625: primary fluorescent chlorophyll catabolite:NADP+ oxidoreductase

Reaction: primary fluorescent chlorophyll catabolite(2-) + NADP(+) = Red chlorophyll catabolite + NADPH
Mass and charge balanced.
EC numbers: 1.3.1.80 (Transferred entry: 1.3.7.12)

The same reaction in each source database:
- ModelSEED rxn15900 (primary fluorescent chlorophyll catabolite:NADP+ oxidoreductase; R09032; RCC reductase; RCCR; red Chl catabolite reductase; red chlorophyll catabolite reductase): NADP + Primary fluorescent chlorophyll catabolite = NADPH + Red chlorophyll catabolite
- ModelSEED rxn24417 (primary fluorescent chlorophyll catabolite:NADP+ oxidoreductase; RCC reductase; RCCR; RXN-7741.d; red Chl catabolite reductase; red chlorophyll catabolite reductase): NADP + Primary fluorescent chlorophyll catabolite = NADPH + Red chlorophyll catabolite
